lactose degradation III

2 reactions in ModelSEED biochemistry, ordered through shared intermediates.

1. lactase (rxn15588): H2O + LACT => beta-D-Glucose + beta D-Galactose. EC 3.2.1.108, 3.2.1.23; dG'0 -2.4 +/- 0.6 kcal/mol (openTECR)
2. unnamed reaction (rxn46145): H2O + LACT => D-Glucose + beta D-Galactose. EC 3.2.1.108; dG'0 -2.4 +/- 0.6 kcal/mol (openTECR)

Classes: Lactose Degradation; Sugar Degradation; Carbohydrate Degradation; Degradation/Utilization/Assimilation